WELLMER_CPPEL_AP3_OLIGONUCLEOTIDE_DN
Arabidopsis thaliana, PlantGSEA

Dwon-regulated carpel-expressed genes that were used to enhance the prediction of carpel-specific transcripts by ap3 in the predictions of array elements of the oligonucleotide array representing floral organ-expressed transcripts are summarized. (Table S12 PubmedID:15100403)

We have compared the gene expression profiles of inflorescences of the floral homeotic mutants apetala1, apetala2, apetala3, pistillata, and agamous with that of wild-type plants using a flower-specific cDNA microarray and a whole genome oligonucleotide array. By combining the Data sets from the individual mutant/wild type comparisons, we were able to identify a large number of genes that are, within flowers, predicted to be specifically or at least predominantly expressed in one type of floral organ. We have analyzed the expression patterns of several of these genes by in situ hybridization and found that they match the predictions that were made based on the microarray experiments. Moreover, genes with known floral organ¨Cspecific expression patterns were correctly assigned by our analysis. The vast majority of the identified transcripts are found in stamens or carpels, whereas few genes are predicted to be expressed specifically or predominantly in sepals or petals. These findings indicate that spatially limited expression of a large number of genes is part of flower development and that its extent differs significantly between the reproductive organs and the organs of the perianth.

Authors: Liming Lai and Xijin Ge
Collection: Literature

Genes (200):
4CL5, A/N-InvD, AAE5, ABCB11, AG, AHA10, AKR4C8, ALDH7B4, ARI14, ASL1, AT1G03940, AT1G09510, AT1G17030, AT1G20680, AT1G20790, AT1G23510, AT1G29460, AT1G33170, AT1G42470, AT1G52660, AT1G54450, AT1G65240, AT1G65500, AT1G66060, AT1G68620,
AT1G70680, AT1G71691, AT1G73480, AT1G74490, AT1G75050, AT2G03000, AT2G03290, AT2G06090, AT2G14900, AT2G17660, AT2G20070, AT2G23790, AT2G24580, AT2G32190, AT2G32210, AT2G34010, AT2G36110, AT2G36950, AT2G39540, AT2G41380, AT2G41780, AT2G42930, AT2G45290, AT2G47550, AT3G05440,
AT3G05460, AT3G11600, AT3G19230, AT3G24790, AT3G25080, AT3G25580, AT3G27330, AT3G49770, AT3G50940, AT3G53370, AT3G55640, AT3G56350, AT3G58000, AT3G61930, AT4G05590, AT4G14930, AT4G15610, AT4G16190, AT4G18580, AT4G20860, AT4G22470, AT4G22490, AT4G23350, AT4G26350, AT4G28150,
AT4G32110, AT4G35370, AT4G36430, AT5G02540, AT5G02700, AT5G02730, AT5G05640, AT5G07740, AT5G08090, AT5G08600, AT5G09490, AT5G12060, AT5G14990, AT5G18130, AT5G23820, AT5G26220, AT5G36130, AT5G38130, AT5G39090, AT5G42280, AT5G43230, AT5G43690, AT5G44630, AT5G46960, AT5G47590,
AT5G49180, AT5G51500, AT5G53320, AT5G54560, AT5G54850, AT5G55950, AT5G59530, AT5G60610, AT5G61120, AT5G61710, AT5G62150, AT5G63130, AT5G63350, AT5G64110, ATHSRP54A, BGLU29, BRL3, CAX7, CESA10, CESA9, ChlAKR, CK1, CRC, CYP707A1, CYP96A2,
DIN9, DREB19, DREB2A, DXPS1, EDF3, ERD10, FAF1, FAR7, FAR8, FUT2, G18F, GA20OX2, GAUT12, GH9B14, GH9B17, GLY3, GRP5, INT4, ISU3, JP630, KCS1, LBD22, LCR26, LOG8, LTI65,
MBP2, MCM6, MEB1, MIOX2, MPL1, MSS1, MYB7, NAC080, NET2D, NF-YC6, NMT1, NRT1:2, NUC-L2, OCT3, PA2, PAP22, PCR2, PPCK2, PPDK, PUB23, PUM12, PUM8, PUM9, PUP2, PUP4,
RAX2, RBOH F, RD20, SAG13, SBT4.12, SFH3, SK5, SK6, SKS2, STP4, SUC5, SUS1, SYP124, TAT7, TI1, TPPG, TRE1, UGT84A3, WIN1, WRKY25, WRKY28, XTH11, XTH18, XYL4, ZAT6
